TRAF3 deficiency - HSE

Organism: Homo sapiens
Source: Reactome R-HSA-5602571

Part of: Defects in Toll-like Receptor Cascades

TNF Receptor Associated Factor 3 (TRAF3) is a cytoplasmic adaptor protein utilized by the tumor necrosis factor receptor superfamily and toll-like receptors (TLRs). TRAF3 deficiency is thought to mimic the previously reported TLR3 deficiency in terms of susceptibility to herpes simplex virus type 1 (HSV1) encephalitis (HSE) via impaired TLR3-mediated immunity against HSV1 infection of central nervous system (CNS) (Pérez de Diego R et al. 2010; Guo Y et al. 2011).
References, PMID: 21911422, 20832341

Steps:

Step 1. Defective TRAF3 does not transmit the signal
Autosomal dominant TRAF3 deficiency caused by heterozygous missense mutation (R118W) of one TRAF3 allele is associated with a loss-of-function, dominant-negative phenotype, resulting in a greatly reduced level of TRAF3 protein and impaired, but not abolished TRAF3-dependent responses (Perez de Diego R et al. 2010). Although various TRAF3-dependent pathways (such as TNFR, CD40, LT-bR, and BAFFR, TLRs and RIG1) were affected in the patient cells, most of them remained clinically silent. However, impairment of TLR3-mediated induction of IFN due to defective TRAF3 was associated with a clinical phenotype limited to herpes simplex virus type 1 (HSV1) encephalitis (HSE), a rare life-threatening complication during HSV-1 infection of the central nervous system (CNS) (Perez de Diego R et al. 2010).
One case with HSE-associated TRAF3 deficiency has been reported so far.
Failed reaction: it does not take place, and no products form. Normal inputs: viral dsRNA:TLR3:TRIF [endosome membrane] + 2 TRAF3 R118W [cytosol]
Where:
  viral dsRNA:TLR3:TRIF = complex of 2 TICAM1, viral dsRNA :TLR3
  viral dsRNA :TLR3 = complex of TLR3 ligand, 2 TLR3
  TLR3 ligand = any of Rotavirus dsRNA, HSV1 dsRNA intermediate form, HCV dsRNA intermediate form, HBV dsRNA intermediate form, FLUAV dsRNA Stranded
References, PMID: 20832341

Genes (3): TICAM1, TLR3, TRAF3